plaunotol biosynthesis

Organisms with evidence: Methanothermobacter marburgensis str. Marburg, Homo sapiens, Arabidopsis thaliana, Croton sublyratus, Pantoea agglomerans, Rhodobacter capsulatus, Capsicum annuum, Hevea brasiliensis, Saccharomyces cerevisiae, Diaporthe amygdali, Alternaria brassicicola ATCC 96836, Penicillium paxilli ATCC 26601, Aspergillus clavatus, Aspergillus stellatus
Source: MetaCyc

Identifier: PWY-6691
Pathway class: Diterpenoid Biosynthesis
Expected taxonomic range: Viridiplantae
Expected taxonomic range: Viridiplantae

Steps:
1. (2E,6E)-farnesyl diphosphate + isopentenyl diphosphate => geranylgeranyl diphosphate + diphosphate (EC 2.5.1.29; FARNESYLTRANSTRANSFERASE-RXN)
   enzyme: ω,E,E,E-geranyl-geranyl diphosphate synthase [Methanothermobacter marburgensis], encoded by idsA (MTBMA_c05390); activated by Mn2+ (allosteric), Mg2+ (allosteric)
   enzyme: farnesyltranstransferase [Homo sapiens], encoded by GGPS1 (O95749)
   enzyme: geranylgeranyl pyrophosphate synthase [Arabidopsis thaliana], encoded by GGPS3 (At3g14550), GGPS1 (At4g36810); located in chloroplast, etioplast
   enzyme: geranylgeranyl diohosphate synthase, gene not recorded (protein phomopsene synthase)
   enzyme: geranylgeranyl pyrophosphate synthase [Arabidopsis thaliana], encoded by GGPS2 (At2g23800), GGPS4 (At2g18640); located in endoplasmic reticulum
   enzyme: geranylgeranyl pyrophosphate synthase [Croton sublyratus], encoded by GGPP (Q9SSU0)
   enzyme: geranylgeranyl diphosphate synthase [Pantoea agglomerans], encoded by crtE (P22873)
   enzyme: farnesyltranstransferase [Rhodobacter capsulatus], encoded by crtE (RCAP_rcc00684)
   enzyme: geranylgeranyl pyrophosphate synthase [Capsicum annuum], encoded by GGPPS (P80042)
   enzyme: geranylgeranyl pyrophosphate synthase [Hevea brasiliensis], encoded by hbgg (Q94ID7)
   enzyme: farnesyltranstransferase [Saccharomyces cerevisiae], encoded by BTS1 (YPL069C)
   enzyme: fusicoccadiene synthase [Diaporthe amygdali], encoded by PaDC4:GGS (A2PZA5)
   enzyme: geranylgeranyl diphosphate synthase [Alternaria brassicicola ATCC 96836], encoded by FS (C9K2Q3)
   enzyme: geranylgeranyl pyrophosphate synthase [Arabidopsis thaliana], encoded by GGPS6 (At1g49530); located in mitochondrion
   enzyme: geranylgeranyl diphosphate synthase [Penicillium paxilli ATCC 26601], encoded by paxG (Q9C446); located in peroxisome
   enzyme: geranylgeranyl diphosphate synthase [Aspergillus clavatus], encoded by OC (ACLA_076850); cofactors: Mg2+
   enzyme: geranylgeranyl diphosphate synthase, gene not recorded (protein stellata-2,6,19-triene synthase); cofactors: Mg2+
   enzyme: geranylgeranyl pyrophosphate synthase [Diaporthe amygdali], encoded by PS
   enzyme: geranylgeranyl pyrophosphate synthase [Aspergillus stellatus], encoded by Stl-SS
2. geranylgeranyl diphosphate + H2O => geranylgeraniol + diphosphate (EC 3.1.7.5; RXN-10627)
   enzyme: geranylgeranyl diphosphate diphosphatase, gene not recorded (protein geranylgeranyl diphosphate diphosphatase II); inhibited by Co2+, Mn2+, Zn2+
   enzyme: geranylgeranyl diphosphate diphosphatase, gene not recorded (protein geranylgeranyl diphosphate diphosphatase PI monomer)
3. geranylgeraniol + a reduced [NADPH-hemoprotein reductase] + oxygen => plaunotol + an oxidized [NADPH-hemoprotein reductase] + H2O (EC 1.14.14.146; RXN-10626)
   enzyme: geranylgeraniol 18-hydroxylase, gene not recorded

Genes (17): idsA, GGPS1, GGPS3, GGPS2, GGPP, crtE, GGPPS, hbgg, BTS1, PaDC4:GGS, FS, GGPS6, paxG, OC, GGPS4, PS, Stl-SS
